Organism: Campylobacter fetus subsp. fetus (strain 82-40)

Sub-pathway: 5-amino-1-(5-phospho-D-ribosyl)imidazole-4-carboxamide from 5-amino-1-(5-phospho-D-ribosyl)imidazole-4-carboxylate
Step 1 of 2: Phosphoribosylaminoimidazole-succinocarboxamide synthase, gene purC (CFF8240_0945), UniProt A0RPI2, EC 6.3.2.6
  5-amino-1-(5-phospho-D-ribosyl)imidazole-4-carboxylate + L-aspartate + ATP = (2S)-2-[5-amino-1-(5-phospho-beta-D-ribosyl)imidazole-4-carboxamido]succinate + ADP + phosphate + 2 H(+) [RHEA:22628]
  Evidence for the pathway: by sequence model

Pathway: IMP biosynthesis via de novo pathway (purine metabolism) in Campylobacter fetus subsp. fetus (strain 82-40).
